Organism: Homo sapiens
Category: Drug Action

Compounds and other labels in the diagram:
Perhexiline

Pathway: Perhexiline Drug Metabolism Action Pathway (PW145165)